LBA1638 regulon
Lactobacillus helveticus DPC 4571, RegPrecise 3

Biological process: Transport
Regulator family: TetR
Regulator locus tag: lhv_1742
Regulog: LBA1638 - Lactobacillaceae
Regulator type: Transcription factor
Regulation mode: repressor
Size: 2 genes in 1 operons
Method: comparative genomics reconstruction; positions are relative to the first gene's start codon

Regulated operons:
- LBA1638-ydgH. Site: TGTAGATTGTAATCTTCA at -65 (score 6.4). Genes: LBA1638 (lhv_1742): Predicted transcriptional regulator, TetR family; ydgH (lhv_1741): Predicted drug exporter protein, RND superfamily.
